Tocainide Mechanism of Action (PW126154)

Organism: Homo sapiens
Category: Drug Action

Summary
Tocainide is an oral drug used as a Type 1B antiarrhythmic drug. It is used to treat conditions including sustained ventricular tachycardia, ventricular pre-excitation and cardiac dysrhythmias. Tocainide acts in neurons where it inhibits voltage gated sodium channels in the pre synaptic neurons. In neurons, voltage gated sodium channels allow sodium to come into the neuron triggering the depolarization phase. the potassium channels are responsible for the repolarization phase to bring the neuron back to resting potential. The action potentials created travel down the axon of the neuron and at the nerve terminal, calcium channels open, allowing calcium to enter the cell. Calcium entry causes synaptic vesicles containing neurotransmitters like glutamate to fuse with the membrane and expel the neurotransmitter into the synapse. Glutamate binds to AMPA and NMDA receptor on the post synaptic neurons where they cause excitation of the neuron. By blocking the voltage gated sodium channels, carbamazepine prevents the depolarization phase, inhibiting action potential generation and the release of excitatory neurotransmitter like glutamate. Pre and post synaptic neuronal firing are therefore reduced. Tocainide works as a “use-dependent” block. This means that it preferentially binds to channels that are being opened. In neurons that are repetitively firing, their sodium channels are being opened more often, and as a result, tocainide is able to produce a greater block in these neurons. It also possesses some anticholinergic and local anesthetic properties. Side effects of tocainide include nausea, vomiting, headaches, feeling dizzy, or feeling hot and flushed.

Proteins
Glutamate receptor 1 (GRIA1, P42261); Glutamate receptor 2 (GRIA2, P42262); Glutamate [NMDA] receptor subunit epsilon-1 (GRIN2A, Q12879); Glutamate [NMDA] receptor subunit zeta-1 (GRIN1, Q05586); Glutamate [NMDA] receptor subunit epsilon-3 (GRIN2C, Q14957); Glutamate [NMDA] receptor subunit epsilon-2 (GRIN2B, Q13224); Glutamate [NMDA] receptor subunit epsilon-4 (GRIN2D, O15399); Glutamate [NMDA] receptor subunit 3A (GRIN3A, Q8TCU5); Glutamate [NMDA] receptor subunit 3B (GRIN3B, O60391); Sodium channel protein type 10 subunit alpha (SCN10A, Q9Y5Y9); Sodium channel subunit beta-1 (SCN1B, Q07699); Potassium voltage-gated channel subfamily D member 2 (KCND2, Q9NZV8); Kv channel-interacting protein 2 (KCNIP2, Q9NS61); Voltage-dependent P/Q-type calcium channel subunit alpha-1A (CACNA1A, O00555); Voltage-dependent L-type calcium channel subunit beta-1 (CACNB1, Q02641); Voltage-dependent calcium channel subunit alpha-2/delta-2 (CACNA2D2, Q9NY47); Voltage-dependent T-type calcium channel subunit alpha-1H (CACNA1H, O95180); Voltage-dependent T-type calcium channel subunit alpha-1G (CACNA1G, O43497)

Compounds and other labels in the diagram
Calcium; Potassium; Sodium; Tocainide

References
PMID 30000176, PMID 3928308, PMID 6411445